Flurbiprofen
KEGG drug group DG00755

## Class
Anti-inflammatory
DG01504  Nonsteroidal anti-inflammatory drug (NSAID)
DG01908  Anti-inflammatory drug, propionic acid derivative
Metabolizing enzyme substrate
DG01642  CYP2C9 substrate

## Members
D00330  Flurbiprofen (JP19/USP/INN)  <JP/US>
D01475  Flurbiprofen axetil (JAN)  <JP>
D02290  Flurbiprofen sodium (USP)  <US>
D10254  Esflurbiprofen (JAN/USAN)

## Comment
ATC code: M01AE09 M02AA19 R02AX01 S01BC04
